Pathway figure: Wnt signaling in colorectal cancer: pathogenic role and therapeutic target
Paper: Wnt signaling in colorectal cancer: pathogenic role and therapeutic target. Hui Zhao, et al. Mol Cancer. 2022;21:144. PMC9281132, F2
Automatic matches of the figure's words to Homo sapiens gene names (unchecked): ZNF3, RNF43, LRP6, DKK1, APC, CTNNB1, RSPO4

Caption: Canonical Wnt/β-catenin signaling pathway off and on
